EC 2.4.1.B71: flavonol-3-O-glucuronosyltransferase (BRENDA)
Reaction: UDP-glucuronate + a flavonol = UDP + a flavonol 3-O-beta-D-glucuronoside
Class: Transferases > Glycosyltransferases > Hexosyltransferases
Synonyms: glycosyltransferase 5, UDP-glucuronic acid:flavonol-3-O-glucuronosyltransferase, VvGT5

Mizohata, E.; Okuda, T.; Hatanaka, S.; Nakayama, T.; Horikawa, M.; Nakayama, T.; Ono, E.; Inoue, T. Crystallization and preliminary X-ray crystallographic analysis of UDP-glucuronic acid:flavonol-3-O-glucuronosyltransferase (VvGT5) from the grapevine Vitis vinifera (2013), Acta Crystallogr. Sect. F, 69, 65-68.
Organisms: Vitis vinifera
Natural substrates and products: UDP-sugar-dependent glycosyltransferases use a catalytic mechanism that inverts the anomeric configuration of a transferred sugar; UDP-glucuronate + a flavonol -> UDP + a flavonol 3-O-beta-D-glucuronoside
Substrates and products: VvGT5 is a UDP-glucuronic acid:flavonol-3-O-glucuronosyltransferase, catalysing 3-O-specific glucuronosylation using UDP-glucuronic acid as the sugar donor
Function: physiological function (the enzyme catalyzes the 3-O-specific glucuronosylation of flavonols using UDP-glucuronic acid as a sugar donor to produce flavonol 3-O-glucosides, which are important bioactive phytochemicals)
Source tissue: fruit; leaf; seed
Subunits: x * 49700, SDS-PAGE
Molecular weight: 49700 Da (x * 49700, SDS-PAGE)
Crystal structure: purified recombinant His-tagged enzyme, sitting-drop vapour-diffusion method, mixing of 0.001 ml of 0.7 mg/ml protein in 20 mM TrisHCl, pH 8.0, 150 mM NaCl, 1 mM dithiothreitol, with 0.001 ml of reservoir solution containing 0.1 M MESNaOH, pH 6.3, 14% w/v PEG 4000, 1 M NaCl, 0.2 M MgCl2, 5mM UDP-glucose, and equilibration against 0.06 ml reservoir solution, 2 days, 20°C, soaking of crystals in 0.1 M MES-NaOH, pH 6.3, 17% w/v PEG 4000, 1 M NaCl, 0.2 M MgCl2, 20mM UDP-glucose, 2 mM quercetin, 20% ethylene glycol, X-ray diffraction structure determination and analysis at 2.2 A resolution
Cloning: recombinant expression of His-tagged enzyme in Escherichia coli strain BL21 Star (DE3)
Purification: recombinant His-tagged enzyme to homogeneity from Escherichia coli strain BL21 Star (DE3) by nickel affinity chromatography, ultrafiltration, and gel filtration
Names used: glycosyltransferase 5; UDP-glucuronic acid:flavonol-3-O-glucuronosyltransferase; VvGT5

Pandey, R.; Jung, H.; Parajuli, P.; Nguyen, T.; Bashyal, P.; Sohng, J. A synthetic approach for biosynthesis of miquelianin and scutellarin A in Escherichia coli (2019), Appl. Sci., 9, 215 .
Organisms: Vitis vinifera
Natural substrates and products: UDP-glucuronate + a flavonol -> UDP + a flavonol 3-O-beta-D-glucuronoside
Substrates and products: quercetin + UDP-glucuronate -> quercetin 3-O-glucuronate + UDP
Function: metabolism (the enzyme is part of the UDP-glucuronic acid biosynthesis pathway); physiological function (Vitis vinifera glucuronosyltransferase VvGT5 catalyzes the 3-O-specific glucuronic acid conjugation)
Variants: coexpression of Vitis vinifera glucuronosyltransferase VvGT5 catalyzing the 3-O-specific glucuronic acid conjugation, and Veronica persica flavonoid 7-O-specific glucuronosyltransferase UGT88D8 to produce miquelianin and scutellarin A in Escherichia coli. Both plant UGTs are codon optimized, synthesized, and functionally expressed in Escherichia coli. Both genes are incorporated in single vector multi-monocistronic systems, overexpressing UDP-glucoronic pathway genes to develop two independent systems for regiospecific glycosylation
Subunits: x * 50920, sequence calculation
pI: 5.21 (sequence calculation)
Cloning: functional recombinant overexpression of VvGT5 in Escherichia coli strain BL21 (DE3), coexpression with Veronica persica flavonoid 7-O-specific glucuronosyltransferase UGT88D8, subcloning in Escherichia coli strain XL-1 Blue
Names used: flavonoid 3-O-glucuronosyltransferase; VvGT5